Bromocriptine (USAN/INN)
KEGG drug D03165

[Properties]
Formula: C32H40BrN5O5
Exact mass: 653.2213
Mol weight: 654.59

[Efficacy]
Antiparkinsonian, Dopamine D2 receptor agonist, Prolactin inhibitor

[Targets]
DRD2
PRL

[Pathways of the targets]
Neuroactive ligand-receptor interaction (hsa04080)
Dopaminergic synapse (hsa04728)
Prolactin signaling pathway (hsa04917)
Parkinson disease (hsa05012)

[Metabolism]
Enzyme: CYP3A4

[Interactions]
CYP inhibition: CYP3A4

[Class]
Neuropsychiatric agent
DG01472  Dopamine agonist
DG01468  Dopamine D2-receptor agonist
DG01964  Ergot alkaloid
DG01967  Antiparkinson agent
Metabolizing enzyme substrate
DG01633  CYP3A/CYP3A4 substrate
DG02913  CYP3A4 substrate
Metabolizing enzyme inhibitor
DG02852  CYP3A/CYP3A4 inhibitor
DG01522  CYP3A4 inhibitor

[Classification]
Anatomical Therapeutic Chemical (ATC) classification > G GENITO URINARY SYSTEM AND SEX HORMONES > G02 OTHER GYNECOLOGICALS > G02C OTHER GYNECOLOGICALS > G02CB Prolactine inhibitors > G02CB01 Bromocriptine
Anatomical Therapeutic Chemical (ATC) classification > N NERVOUS SYSTEM > N04 ANTI-PARKINSON DRUGS > N04B DOPAMINERGIC AGENTS > N04BC Dopamine agonists > N04BC01 Bromocriptine
Drug groups > Neuropsychiatric agent > DG01472  Dopamine agonist > DG01468  Dopamine D2-receptor agonist > DG00452  Bromocriptine
Drug groups > Neuropsychiatric agent > DG01964  Ergot alkaloid > DG00452  Bromocriptine
Drug groups > Neuropsychiatric agent > DG01967  Antiparkinson agent > DG00452  Bromocriptine
Drug groups > Metabolizing enzyme substrate > DG01633  CYP3A/CYP3A4 substrate > DG02913  CYP3A4 substrate > DG00452  Bromocriptine
Drug groups > Metabolizing enzyme inhibitor > DG02852  CYP3A/CYP3A4 inhibitor > DG01522  CYP3A4 inhibitor > DG00452  Bromocriptine
Target-based classification of drugs > G Protein-coupled receptors > Rhodopsin family > Dopamine > DRD2
Target-based classification of drugs > Signaling molecules and receptors > Cytokines > CSF and other factors > PRL
Drug metabolizing enzymes and transporters [br08309.html] > Drug metabolizing enzymes

[Comment]
Ergot alkaloid derivative
Same as: C06856
ATC code: G02CB01 N04BC01
Chemical structure group: DG00452
Product (DG00452): D00780<JP/US>

[Cross-references]
CAS: 25614-03-3
PubChem: 17397319
ChEBI: 3181
PDB-CCD: 08Y[PDBj]
LigandBox: D03165
J-GLOBAL: J16.988I
